DDX17 protein (gene DDX17, UniProt A7E396, BMDBP01683)

Organism: Bos taurus
Type: enzyme
General function: Replication, recombination and repair

Associated metabolites:
trans-Aconitic acid